carboxynorspermidine decarboxylase
EC 4.1.1.96
Class: Lyases > Carbon-carbon lyases > Carboxy-lyases
Systematic name: carboxynorspermidine carboxy-lyase (bis(3-aminopropyl)amine-forming)
Also called: carboxyspermidine decarboxylase; CANSDC; VC1623 (gene name)

[Reaction]
(1) carboxynorspermidine = bis(3-aminopropyl)amine + CO2
(2) carboxyspermidine = spermidine + CO2

[Reactions in KEGG]
Carboxynorspermidine <=> Norspermidine + CO2 (R09082)
Carboxyspermidine <=> Spermidine + CO2 (R09081)

[Substrates]
carboxynorspermidine; carboxyspermidine

[Products]
bis(3-aminopropyl)amine; CO2; spermidine

[Pathways]
Arginine and proline metabolism (map00330)
Metabolic pathways (map01100)

[Comment]
A pyridoxal 5'-phosphate enzyme. Part of a bacterial polyamine biosynthesis pathway. The enzyme is essential for biofilm formation in the bacterium Vibrio cholerae [1]. The enzyme from Campylobacter jejuni only produces spermidine in vivo even though it shows activity with carboxynorspermidine in vitro [3].

[Orthologs]
carboxynorspermidine decarboxylase (nspC, K13747)

[History]
EC 4.1.1.96 created 2012

[References]
Lee J et al. An alternative polyamine biosynthetic pathway is widespread in bacteria and essential for biofilm formation in Vibrio cholerae. J Biol Chem 284:9899-907 (2009) PMID:19196710
Deng X et al. Evolution of substrate specificity within a diverse family of beta/alpha-barrel-fold basic amino acid decarboxylases: X-ray structure determination of enzymes with specificity for L-arginine and carboxynorspermidine. J Biol Chem 285:25708-19 (2010) PMID:20534592
Hanfrey CC et al. Alternative spermidine biosynthetic route is critical for growth of Campylobacter jejuni and is the dominant polyamine pathway in human gut microbiota. J Biol Chem 286:43301-12 (2011) PMID:22025614
